Organism: Arabidopsis thaliana

Receptors in cell-cell communication lists:
- CDC48: listed by PlantPhoneDB; from plant.MAP
- GPX5 (Probable glutathione peroxidase 5): listed by PlantPhoneDB; from STRING

Ligand: PDIL1-4
Protein name: Protein disulfide isomerase-like 1-4